Pathway figure: Proposed model for SVV antagonizes type I IFN signaling by targeting HDAC4
Paper: Seneca Valley virus 3C protease cleaves HDAC4 to antagonize type I interferon signaling. Zijian Li, et al. J Virol. 2025 Mar;99(3). PMC11915795, F9
Possible Homo sapiens genes, matched automatically to the figure's text: HDAC4, IRF3, OAS1

Caption: A proposed model for SVV antagonizes type I IFN signaling by targeting HDAC4. HDAC4 enhances type I interferon signaling activation and limits SVV replication by targeting viral RNA-dependent RNA polymerase 3D protein for degradation. SVV 3Cpro induces degradation and cleavage of HDAC4, resulting in the cleaved HDAC4 products abrogating its ability to restrict viral replication and activate the type I IFN signaling pathway
